Candidate Homo sapiens genes, from OCR of the figure and alias matching: GBGT1, OGT, GFPT1

Caption: Interference with the addition of O-GlcNAc (1) results in elevation of UDP-GlcNAc and UDP-GalNAc (UDP-HexNAc) levels (2). Compensatory metabolic changes include increased flux into some complex glycans (3). Feedback inhibition of GFAT (4) is insufficient to fully normalize UDP-HexNAc levels in the absence of OGT-1. In addition, with increased nucleotide sugar pools, there are changes in upstream complex sugar levels (5) and decreased macronutrient storage (6). These changes in cellular nucleotide sugar pools are associated with altered transcriptional regulation of genes encoding hexosamine biosynthetic pathway and macronutrient storage enzymes (see text). Metabolite levels are increased (green), decreased (red), remain the same (gray), or were untested (black). Glc, glucose; G-6-P, glucose-6-phosphate; F-6-P, fructose-6-phosphate; GluN, glutamine; GlcN-6-P, glucosamine-6-phosphate; GlcNAc-6-P, N-acetylglucosamine-6-P; GlcNAc-1-P, N-acetylglucosamine-1-phosphate; acetyl-CoA, acetyl coenzyme A.
Paper: Disruption of O-GlcNAc Cycling in C. elegans Perturbs Nucleotide Sugar Pools and Complex Glycans. Salil K. Ghosh, et al. Front Endocrinol (Lausanne). 2014;5:197. PMC4241842, Figure 5
Pathway figure: Interference with the addition of O-GlcNAc (1) results in elevation of UDP-GlcNAc and UDP-GalNAc (UDP-HexNAc) levels (2)
